# AURKA (aurora kinase A)

Organism: Homo sapiens
Source: PhosphoSitePlus regulatory sites

Modified sites with a known effect (12):
- S51 phosphorylation: AQRVLCPsNSSQRIP | function: protein stabilization | process: cell cycle regulation; cell growth, induced | note: dephosphorylation by PPP2CA leads to the protein degradation; transformation | PMID 17229885; 17895985
- K75 acetylation: HKPVQNQkQKQLQAT | function: enzymatic activity, induced | process: cell cycle regulation; carcinogenesis, induced; cell motility, induced; cell growth, induced | note: may lead to development of cancer | PMID 28915666
- S89 phosphorylation: TSVPHPVsRPLNNTQ | function: enzymatic activity, induced | process: cell cycle regulation; cytoskeletal reorganization | PMID 22451695
- K125 acetylation: QKNEESKkRQWALED | function: enzymatic activity, induced | process: cell cycle regulation; carcinogenesis, induced; cell motility, induced; cell growth, induced | note: may lead to development of cancer | PMID 28915666
- K143 ubiquitylation: GRPLGKGkFGNVYLA | domain Pkinase | function: protein degradation; enzymatic activity, inhibited | process: carcinogenesis, inhibited; cell growth, inhibited | PMID 34758762
- Y148 phosphorylation: KGKFGNVyLAREKQS | domain Pkinase | function: intracellular localization | process: cell cycle regulation | note: centrosomal recruitment | PMID 27242098
- S283 phosphorylation: GWSVHAPsSRRTTLC | domain Pkinase | function: protein degradation; ubiquitination | PMID 38442201
- S284 phosphorylation: WSVHAPSsRRTTLCG | domain Pkinase | function: protein degradation; ubiquitination; enzymatic activity, induced | PMID 16785988; 38442201
- T287 phosphorylation: HAPSSRRtTLCGTLD | domain Pkinase | function: enzymatic activity, inhibited; enzymatic activity, induced | PMID 15173575; 23924325
- T288 phosphorylation: APSSRRTtLCGTLDY | domain Pkinase | function: intracellular localization; protein conformation; phosphorylation; enzymatic activity, induced | process: cell cycle regulation; carcinogenesis, induced; autophagy, induced; cell motility, induced; apoptosis, inhibited; transcription, induced; cytoskeletal reorganization | PMID 15173575; 16082213; 16246726; 16785988; 17545617; 19669217; 20603326; 22094468; 23924325; 26165940; 27242098; 27721411; 31154600; 33744274; 33760847; 33771996; 33805672; 36372230; 38129815
- R304 methylation: PPEMIEGrMHDEKVD | function: phosphorylation; enzymatic activity, induced | note: PRMT5-induced DLG7 methylation is required for  DLG7 S725 phosphorylation | PMID 37370099
- S342 phosphorylation: QETYKRIsRVEFTFP | domain Pkinase | function: protein degradation; ubiquitination; enzymatic activity, induced | process: cell cycle regulation; cytoskeletal reorganization | PMID 16246726; 38442201

Protein type: EC 2.7.11.1; KINASE; Kinase, protein; Oncoprotein; Protein kinase, Other; Protein kinase, Ser/Thr (non-receptor)
UniProt: O14965
